letrozole
Type: synthetic organic, approved drug

Targets:
- CYP19A1 [CYP19A1] (inhibitor, inhibition, selective; pKi 10.7; human; PMID 22386564)
- CYP19A1 [CYP19A1] (inhibitor, inhibition, selective; pIC50 7.9; human; PMID 2149502)